thioredoxin-dithiol (cpd16831) in ModelSEED biochemistry

Synonyms: [thioredoxin]-dithiol

Formed in:
- NADPH + trdox <=> NADP + thioredoxin-dithiol (rxn13098)
- NADPH + trdox <=> NADP + H+ + thioredoxin-dithiol (rxn30203)
- H2O + Acetylphosphate + (CH3)3N + trdox <=> Phosphate + H+ + BET + thioredoxin-dithiol (rxn48714)
- H2O + NH3 + Acetylphosphate + trdox <=> Phosphate + Glycine + H+ + thioredoxin-dithiol (rxn48741)
- H2O + Deoxynucleoside triphosphate + trdox <=> NTP + thioredoxin-dithiol (rxn48775)
- H2O + Methanamine + Acetylphosphate + trdox <=> Phosphate + H+ + Sarcosine + thioredoxin-dithiol (rxn48788)
- H2O + trdox + L-methionyl-[protein] <=> thioredoxin-dithiol + L-methionyl-(S)-S-oxide-[protein] (rxn48890)
- H2O + L-Methionine + trdox <=> L-Methionine (S)-S-oxide + thioredoxin-dithiol (rxn49321)
- trdox + Protein dithiol <=> Protein disulfide + thioredoxin-dithiol (rxn49367)
- H2O + L-Methionine + trdox <=> L-Methionine (R)-S-oxide + thioredoxin-dithiol (rxn49400)
- AMP + 2 H+ + Sulfite + trdox <=> APS + thioredoxin-dithiol (rxn49444)
- H2O + 2'-Deoxyribonucleoside diphosphate + trdox <=> NDP + thioredoxin-dithiol (rxn49534)
- H2O + trdox + L-methionyl-[protein] <=> thioredoxin-dithiol + L-methionyl-(R)-S-oxide-[protein] (rxn49600)
- trdox + prostamide F2alpha <=> thioredoxin-dithiol + prostamide H2 (rxn49767)
- H2O + dADP + trdox <=> ADP + thioredoxin-dithiol (rxn49810)
- 2 H+ + trdox + 2 reduced [2Fe-2S]-[ferredoxin] <=> thioredoxin-dithiol + 2 oxidized [2Fe-2S]-[ferredoxin] (rxn51533)
- trdox + [DsbD protein]-dithiol <=> thioredoxin-dithiol + [DsbD protein]-disulfide (rxn55089)
Consumed in:
- 3-phosphoadenylylsulfate + thioredoxin-dithiol <=> Adenosine 3-5-bisphosphate + Sulfite + trdox (rxn13027)
- ADP + thioredoxin-dithiol <=> dADP + trdox (rxn13078)
- GDP + thioredoxin-dithiol <=> H2O + dGDP + trdox (rxn13079)
- CDP + thioredoxin-dithiol <=> H2O + dCDP + trdox (rxn13080)
- UDP + thioredoxin-dithiol <=> H2O + dUDP + trdox (rxn13081)
- ATP + thioredoxin-dithiol <=> H2O + dATP + trdox (rxn13135)
- GTP + thioredoxin-dithiol <=> H2O + dGTP + trdox (rxn13136)
- CTP + thioredoxin-dithiol <=> H2O + dCTP + trdox (rxn13137)
- UTP + thioredoxin-dithiol <=> H2O + dUTP + trdox (rxn13138)
- Mercaptopyruvate + thioredoxin-dithiol <=> Pyruvate + H+ + H2S + trdox (rxn49427)
- Prostaglandin H2 + thioredoxin-dithiol <=> PGF2a + trdox (rxn49816)
- H+ + Arsenate + thioredoxin-dithiol <=> H2O + Arsenite + trdox (rxn51808)
- thioredoxin-dithiol + S-sulfanyl-L-cysteinyl-[protein] <=> H+ + H2S + trdox + L-cysteinyl-[protein] (rxn54071)
- Lipid hydroperoxide + thioredoxin-dithiol <=> H2O + Alcohol + trdox (rxn55293)
- H2O2 + thioredoxin-dithiol <=> 2 H2O + trdox (rxn55480)
- thioredoxin-dithiol + t-butyl hydroperoxide <=> H2O + trdox + 2-methyl-2-propanol (rxn55543)
- thioredoxin-dithiol + cumene hydroperoxide <=> H2O + trdox + 1-hydroxycumene (rxn55544)
- 3 S-Adenosyl-L-methionine + 3 thioredoxin-dithiol + arsenic triglutathione <=> 3 S-Adenosyl-homocysteine + 3 GSH + 3 H+ + 3 trdox + trimethylarsine (rxn56713)
- 2 H2O + S-Adenosyl-L-methionine + thioredoxin-dithiol + arsenic triglutathione <=> S-Adenosyl-homocysteine + 3 GSH + H+ + Methylarsonite + trdox (rxn56719)